ERK-dependent signalling during conditioning and extinction of fear
ERK-Associated Changes of AP-1 Proteins During Fear Extinction. Anita L. Guedea, et al. Mol Cell Neurosci. ;47(2):137-144. PMC3121188, Fig. 7

ERK-dependent signalling during conditioning and extinction of fear. Conditioning involves the ERK/MSK/RSK/c-Fos pathway. Extinction, on the other hand, induces nuclear pERK/c-Jun interactions and increases the inhibitory AP-1 complexes JunD and JDP2. The later changes may be involved, at least in part, in the down-regulation of c-Fos and GluR2.

Automatic matches of the figure's words to Homo sapiens gene names (unchecked): JDP2, JUND, FAP
